phytol degradation (MetaCyc pathway; reactions matched in BKMS-react)

- trans-2-enoyl-CoA reductase (NADPH) (EC 1.3.1.38) [Homo sapiens PECR; Mus musculus Pecr]: trans-phytenoyl-CoA + NADPH + H+ = phytanoyl-CoA + NADP+
   note: natural substrates
   ids: MetaCyc RXN66-482; BRENDA BS389918
- alcohol dehydrogenase (EC 1.1.1.1) [Homo sapiens ADH1A, ADH1B, ADH1C, ADH6, ADH7, ADH5; Mus musculus Adh1, Adh7, Adh5; Saccharomyces cerevisiae S288C ADH1, ADH2, ADH3, ADH4, ADH5, SFA1; Escherichia coli K-12 yiaY, adhE, adhP, eutG, frmA; Arabidopsis thaliana ADH1, At1g22430, At1g22440, At1g32780, At1g64710, At4g22110, At5g24760, At5g42250, ADH2]: phytol + NAD+ = phytenal + NADH + H+
   note: natural substrates
   ids: MetaCyc RXN66-478; BRENDA BS423955
- long-chain-fatty-acid-CoA ligase (EC 6.2.1.3) [Homo sapiens ACSBG1, ACSBG2, ACSL1, ACSL3, ACSL4, ACSL5, ACSL6, SLC27A1, SLC27A2, SLC27A3, SLC27A4, SLC27A5; Mus musculus Acsbg1, Acsbg2, Acsl1, Acsl3, Acsl4, Acsl5, Acsl6, Slc27a1, Slc27a2, Slc27a3, Slc27a4, Slc27a5; Saccharomyces cerevisiae S288C FAA1, FAA2, FAA3, FAA4; Escherichia coli K-12 fadD; Arabidopsis thaliana LACS1, LACS2, LACS3, LACS4, LACS5, LACS6, LACS7, LACS8, LACS9; Bacillus subtilis subsp. subtilis str. 168 lcfA, lcfB]: phytenate + ATP + coenzyme A = phytenoyl-CoA + AMP + diphosphate
   note: natural substrates
   ids: MetaCyc RXN66-480
- aldehyde dehydrogenase (NAD+) (EC 1.2.1.3) [Homo sapiens ALDH1A1, ALDH1B1, ALDH3A2, ALDH3B2, ALDH7A1, ALDH9A1, ALDH2; Mus musculus Aldh1a1, Aldh1a7, Aldh1b1, Aldh3a2, Aldh3b2, Aldh3b3, Aldh7a1, Aldh9a1, Aldh2; Saccharomyces cerevisiae S288C ALD2, ALD3, HFD1; Arabidopsis thaliana ALDH22A1, ALDH2B4, ALDH2B7, ALDH2C4, ALDH3F1, ALDH3H1, ALDH3I1, ALDH7B4; Bacillus subtilis subsp. subtilis str. 168 ywdH, aldX, dhaS, aldY]; long-chain-aldehyde dehydrogenase (EC 1.2.1.48) [Homo sapiens ALDH3B1, ALDH3B2; Mus musculus Aldh3b1, Aldh3b2]: phytenal + NAD+ + H2O = phytenate + NADH + H+
   note: natural substrates
   ids: MetaCyc RXN66-479; BRENDA BS371106
Gene names in square brackets are Swiss-Prot proteins with that EC number.